Kinetic measurements of one enzymatic reaction
Bacillus subtilis: quercetin 2,3-dioxygenase (EC 1.13.11.24), qdoI (P42106). Source: Bacillus subtilis YxaG is a novel Fe-containing quercetin 2,3-dioxygenase (PMID 14741339).
  - forward direction; rate law Michaelis-Menten; recombinant; pH 6, 25 °C; Km(Quercetin) 3.8e-06 M, concentration(Quercetin) 1.2e-07 to 7.2e-05 M, Vmax 2e-05 to 3.333e-05 mol s^-1 g^-1, kcat 0.8 s^-1
Bacillus subtilis: quercetin 2,3-dioxygenase (EC 1.13.11.24), qdoI (P42106). Source: Evidence for a new metal in a known active site: purification and characterization of an iron-containing quercetin 2,3-dioxygenase from Bacillus subtilis (PMID 15039076).
  - forward direction; recombinant; pH 7.5, 25 °C; concentration(Quercetin) 4.5e-05 to 6e-05 M, concentration(O2) 0.00026 M, Km(Quercetin) 8e-07 M
Bacillus subtilis: quercetin 2,3-dioxygenase (EC 1.13.11.24), qdoI (P42106). Source: Kinetic and spectroscopic studies on the quercetin 2,3-dioxygenase from Bacillus subtilis (PMID 16411777).
  - forward direction; rate law Sequential Bi Bi; recombinant; pH 7.5, 25 °C; concentration(Quercetin) 6e-06 to 0.00013 M, Km(O2) 9e-05 ± 1e-05 M, concentration(unknown compound) 0.5 to 2 mg/ml, concentration(O2) 7e-05 to 0.00067 M, Km(Quercetin) 4e-06 ± 9e-07 M, kcat 25 ± 1 s^-1
  - forward direction; rate law Sequential Bi Bi; recombinant; pH 7.5, 25 °C; kcat 6.7 ± 0.2 s^-1, Km(Quercetin) 7.5e-06 ± 5e-07 M, concentration(Quercetin) 6e-06 to 0.00013 M, concentration(unknown compound) 0.5 to 2 mg/ml, concentration(O2) 7e-05 to 0.00067 M, Km(O2) 7.9e-05 ± 5e-06 M
  - forward direction; rate law Sequential Bi Bi; recombinant; pH 7.5, 25 °C; Km(Quercetin) 5.2e-06 ± 6e-07 M, concentration(Quercetin) 6e-06 to 0.00013 M, Km(O2) 0.00015 ± 9e-06 M, concentration(unknown compound) 0.5 to 2 mg/ml, concentration(O2) 7e-05 to 0.00067 M, kcat 0.65 ± 0.02 s^-1

Reaction: O2 + Quercetin <-> Carbon monoxide + 2-Protocatechoylphloroglucinolcarboxylate (SABIO-RK)
KEGG Reaction: R02156
MetaNetX Reaction: MNXR146196
Rhea Reaction: 15383 15384 15381 15382
MetaCyc Reaction: QUERCETIN-23-DIOXYGENASE-RXN